Curated chemical-gene interactions, Comparative Toxicogenomics Database
Organism: Danio rerio

Effects on cell and tissue processes:
- [azo rubin S affects heterocycle metabolic process] which affects the abundance of the compound, in Embryo, Nonmammalian (PMID 35146542)

Compound: 3-amino-2-oxazolidinone (MeSH C000209)
